RHEA:14793: 2-oxoadipate reductase

Enzyme classification: EC 1.1.1.172, 2-oxoadipate reductase
Equation: 2-hydroxyadipate + NAD(+) = 2-oxoadipate + NADH + H(+)
Left side:
- 2-hydroxyadipate [2-hydroxyadipate(2−)]: CHEBI:57987; formula C6H8O5, charge -2; SMILES O=C([O-])CCCC(O)C(=O)[O-]
- NAD(+) [NAD(1−)]: CHEBI:57540; formula C21H26N7O14P2, charge -1; SMILES NC(=O)c1ccc[n+]([C@@H]2O[C@H](COP(=O)([O-])OP(=O)([O-])OC[C@H]3O[C@@H](n4cnc5c(N)ncnc54)[C@H](O)[C@@H]3O)[C@@H](O)[C@H]2O)c1
Right side:
- 2-oxoadipate [2-oxoadipate(2−)]: CHEBI:57499; formula C6H6O5, charge -2; SMILES O=C([O-])CCCC(=O)C(=O)[O-]
- NADH [NADH(2−)]: CHEBI:57945; formula C21H27N7O14P2, charge -2; SMILES NC(=O)C1=CN([C@@H]2O[C@H](COP(=O)([O-])OP(=O)([O-])OC[C@H]3O[C@@H](n4cnc5c(N)ncnc54)[C@H](O)[C@@H]3O)[C@@H](O)[C@H]2O)C=CC1
- H(+) [hydron]: CHEBI:15378; formula H, charge 1; SMILES [H+]
Reaction SMILES (left to right): O=C([O-])CCCC(O)C(=O)[O-].NC(=O)C1=CC=C[N+]([C@@H]2O[C@H](COP(=O)([O-])OP(=O)([O-])OC[C@H]3O[C@@H](N4C=NC5=C4N=CN=C5N)[C@H](O)[C@@H]3O)[C@@H](O)[C@H]2O)=C1>>O=C([O-])CCCC(=O)C(=O)[O-].NC(=O)C1=CN([C@@H]2O[C@H](COP(=O)([O-])OP(=O)([O-])OC[C@H]3O[C@@H](N4C=NC5=C4N=CN=C5N)[C@H](O)[C@@H]3O)[C@@H](O)[C@H]2O)C=CC1.[H+]
Status: approved, chemically balanced.
Gene Ontology function: GO:0047550 2-oxoadipate reductase activity
Cross-references: MetaCyc 2-OXOADIPATE-REDUCTASE-RXN; KEGG R01932

Literature: PMID:185965
